MNXR155844: 5,6-dimethylbenzimidazole synthase

Reaction: Dialurate (MNXM1092884) + 5,6-dimethylbenzimidazole (MNXM1531) + D-erythrose 4-phosphate (MNXM258) + NAD(+) (MNXM8) + H2O (WATER) = NADH (MNXM10) + FMNH2 (MNXM1107623) + O2 (MNXM735438)
Not balanced or not checked.

The same reaction in each source database:
- BiGG DMBZIDS2 (5,6-dimethylbenzimidazole synthase): 5,6-Dimethylbenzimidazole + D-Erythrose 4-phosphate + H2O H2O + Nicotinamide adenine dinucleotide + Dialurate = Reduced FMN + H+ + Nicotinamide adenine dinucleotide - reduced + O2 O2
